Indole-5,6-quinone (cpd03309) in ModelSEED biochemistry

formula C8H5NO2, charge 0, mass 147.0; SMILES O=C1C=c2cc[nH]c2=CC1=O; InChIKey IGGVVGHJSQSLFO-UHFFFAOYSA-N

Synonyms: 1H-indole-5,6-dione; IQ; indolequinone

KEGG C05579; MetaCyc CPD-12373; ChEBI 27406

Formed in:
- O2 + 2 DHI => 2 H2O + 2 Indole-5,6-quinone (rxn03337, EC 1.14.18.1)
- O2 + 2 H+ + DHI => 2 H2O + Indole-5,6-quinone (rxn21786)
- O2 + DHI + Donor-H2 <=> 2 H2O + Indole-5,6-quinone + Acceptor (rxn46100)
Consumed in:
- O2 + Indole-5,6-quinone <=> H2O + Melanin (rxn06809)
- O2 + Indole-5,6-quinone <=> H2O + Eumelanin (rxn15499)
- Indole-5,6-quinone + 5,6-Indolequinone-2-carboxylic acid <=> CPD-12378 (rxn21789)
- DHICA + DHI + Indole-5,6-quinone + 5,6-Indolequinone-2-carboxylic acid <=> CPD-12378 (rxn43110)